MNXR150197: R08252

Reaction: H(+) (MNXM1) + glycine (MNXM29) + isonicotinate (MNXM5192) = Isonicotinylglycine (MNXM8768) + H2O (WATER)
Mass and charge balanced.

The same reaction in each source database:
- ModelSEED rxn11780: Glycine + Isonicotinic acid = H2O + Isonicotinylglycine
- ModelSEED rxn12027 (R08252): Glycine + Isonicotinic acid = H2O + Isonicotinylglycine
